MNXR161498: Phospholipid: diacylglycerol acyltransferase (16:1(9Z)/16:0/18:2(9Z,12Z))

Reaction: 1,2-Diacyl-sn-glycerol(16:1(9Z)/16:0) + Phosphatidylethanolamine(22:6(4Z,7Z,10Z,13Z,16Z,19Z)/18:2(9Z,12Z)) = 1-22:6(4Z,7Z,10Z,13Z,16Z,19Z)-2-lysophosphatidylethanolamine + Triacylglycerol (16:1(9Z)/16:0/18:2(9Z,12Z))
Not balanced or not checked.

The same reaction in each source database:
- BiGG PLDAGAT_HDE_PALM_LNA_PE_16_c (Phospholipid: diacylglycerol acyltransferase (16:1(9Z)/16:0/18:2(9Z,12Z))): 1-22:6(4Z,7Z,10Z,13Z,16Z,19Z)-2-lysophosphatidylethanolamine + Triacylglycerol (16:1(9Z)/16:0/18:2(9Z,12Z)) = 1,2-Diacyl-sn-glycerol(16:1(9Z)/16:0) + Phosphatidylethanolamine(22:6(4Z,7Z,10Z,13Z,16Z,19Z)/18:2(9Z,12Z))
